Relations of Homo sapiens MANBAL in Comparative Toxicogenomics Database, through Pathway Commons

MANBAL is affected by benzene [PMID 19162166]; copper(II) sulfate [PMID 19549813]; doxorubicin [PMID 29803840]; leflunomide [PMID 28988120]; silicon dioxide [PMID 34973136]; temozolomide [PMID 31758290]; valproic acid [PMID 25979313].